Reaction class: C1b-C2c:*-C6a:C1c+C4a-C1c+C2b; C4a-C2b:O4a+*-*+N1b:C1b-C2c
KEGG reaction class RC01148 (atom-type changes at the reaction centre, the different atoms and the matched atoms)

Substrate-product pairs
- 2-(Hydroxymethyl)-4-oxobutanoate / 2-(Hydroxymethyl)-3-(acetamidomethylene)succinate

Reactions
- 2-(Hydroxymethyl)-3-(acetamidomethylene)succinate + 2 H2O <=> Acetate + 2-(Hydroxymethyl)-4-oxobutanoate + Ammonia + CO2 (R04397)

Pathways
- Vitamin B6 metabolism (rn00750)
